EC 2.7.12.2: mitogen-activated protein kinase kinase (BRENDA) (part 4 of 10)

Inhibitors (-):
- MEK, p38, and IKK inhibitors block TNF-alpha-induced IL-8, IL-6, and GM-CSF secretion and 12z invasion, whereas the PI3K inhibitors do not; Homo sapiens [Grund 2008]
- SymRK acts as an inhibitor of SIP2 kinase activity when MPK6 is used as a substrate, suggesting that SymRK may serve as a negative regulator of the SIP2 signaling pathway. SymRK and SIP2 interact with each other but cannot use one another as a substrate for phosphorylation. SymRK can autophosphorylate itself but fails to phosphorylate the kinase-negative SIP2-KR, suggesting that SymRK is neither a potential phosphorylation target nor a kinase source of SIP2; Lotus japonicus [Chen 2012]
- design and synthesis of 4-anilino-5-carboxamido-2-pyridone MEK1 inhibitors using a combination of medicinal chemistry, computational chemistry, and structural elucidation, overview. Binding structure analysis, overview; Mus musculus [Spicer 2007]
- design of small molecule MEK1/2 inhibitors to block ERK1/2-mediated signaling and inhibit proliferation. Four structurally distinct MEK1/2 inhibitors acutely affect mitochondrial bioenergetics. The anti-mitochondrial effects of MEK1/2 inhibitors determine the proliferative potential; design of small molecule MEK1/2 inhibitors to block ERK1/2-mediated signaling and inhibit proliferation. Four structurally distinct MEK1/2 inhibitors acutely affect mitochondrial bioenergetics. The anti-mitochondrial effects of MEK1/2 inhibitors determine the proliferative potential; Homo sapiens [Ripple 2013]
- inactivated by the serine/threonine phosphatase 2A but not by the protein-tyrosine phosphatase 1B; Mus musculus [Crews 1992b]
- known inhibitor structure screening, and design of specific allosteric MEK1/2 inhibitors with improved pharmacokinetic/pharmacodynamic profiles to be used as alternative cancer medications. Trametinib is used as the lead structure. Molecular docking and binding simulations, thermodynamics, and quantitative structure-activity relationships, allosteric inhibitory site, overview; Homo sapiens [Yari 2015]
- no MEK inhibition by theobromine; Mus musculus [Kang 2008]
- no inhibition of MEK2 by MEK1/ERK1/2-specific inhibitor PD98059; Sus scrofa [Wang 2016a]
- occludin acts as antagonist of the MEK and ERK signaling pathway inducing cell aggregation of pancreatic cancer cells; Mesocricetus auratus [Tan 2004]
- the MEK enzyme contains a hydrophobic allosteric pocket adjacent to the ATP-binding site which allows for the design of highly selective allosteric inhibitors; Homo sapiens [Chapman 2011]
- treatment with LY294002, paclitaxel, or serum starvation does not induce apoptosis of wild-type MEF cells; Mus musculus [Xia 2007]
- 1-(2,3-dihydroxypropyl)-4-(2-fluoro-4-iodoanilino)-6-oxo-1,6-dihydro-3-pyridinecarboxamide; Mus musculus [Spicer 2007]
- 1-(3-cyanopropyl)-4-(2-fluoro-4-iodoanilino)-6-oxo-1,6-dihydro-3-pyridinecarboxamide; Mus musculus [Spicer 2007]
- 1-allyl-4-(2-fluoro-4-iodoanilino)-6-oxo-1,6-dihydro-3-pyridinecarboxamide; Mus musculus [Spicer 2007]
- 1-ethyl-4-(2-fluoro-4-iodoanilino)-6-oxo-1,6-dihydro-3-pyridinecarboxamide; Mus musculus [Spicer 2007]
- 1-methyl-4-(2-naphthylamino)-6-oxo-1,6-dihydro-3-pyridinecarboxamide; Mus musculus [Spicer 2007]
- 3,4-difluoro-2-[(2-fluoro-4-iodophenyl)amino]benzamide; Mus musculus [Spicer 2007]
- 3,4-difluoro-N-(3-{5-[(2-fluoro-4-iodophenyl)amino]-6,8-dimethyl-2,4,7-trioxo-3-phenyl-3,4,6,7-tetrahydropyrido[4,3-d]pyrimidin-1(2H)-yl}phenyl)-5-hydroxybenzamide; Homo sapiens [Yari 2015]
- 3,4-difluoro-N-{3-[3-(3-fluoro-4-hydroxyphenyl)-5-[(2-fluoro-4-iodophenyl)amino]-6,8-dimethyl-2,4,7-trioxo-3,4,6,7-tetrahydropyrido[4,3-d]pyrimidin-1(2H)-yl]phenyl}-5-hydroxybenzamide; Homo sapiens [Yari 2015]
- 3,4-difluoro-N-{3-[5-({2-fluoro-4-[(hydroxymethyl)amino]phenyl}amino)-3-(3-fluoro-4-hydroxyphenyl)-6,8-dimethyl-2,4,7-trioxo-3,4,6,7-tetrahydropyrido[4,3-d]pyrimidin-1(2H)-yl]phenyl}-5-hydroxybenzamide; Homo sapiens [Yari 2015]
- 3,4-difluoro-N-{3-[5-{[2-fluoro-4-(formylamino)phenyl]amino}-3-(3-fluoro-4-hydroxyphenyl)-6,8-dimethyl-2,4,7-trioxo-3,4,6,7-tetrahydropyrido[4,3-d]pyrimidin-1(2H)-yl]phenyl}-5-hydroxybenzamide; Homo sapiens [Yari 2015]
- 4-(2-fluoro-4-iodoanilino)-1-(2-hydroxyethyl)-6-oxo-1,6-dihydro-3-pyridinecarboxamide; Mus musculus [Spicer 2007]
- 4-(2-fluoro-4-iodoanilino)-1-(3-hydroxypropyl)-6-oxo-1,6-dihydro-3-pyridinecarboxamide; Mus musculus [Spicer 2007]
- 4-(2-fluoro-4-iodoanilino)-1-[2-(2-methoxyethoxy)ethyl]-6-oxo-1,6-dihydro-3-pyridinecarboxamide; Mus musculus [Spicer 2007]
- 4-(2-fluoro-4-iodoanilino)-1-methyl-6-oxo-1,6-dihydro-3-pyridinecarboxamide; Mus musculus [Spicer 2007]
- 4-(2-fluoro-4-iodoanilino)-1-methyl-6-oxo-1,6-dihydro-3-pyridinecarboxylic acid; Mus musculus [Spicer 2007]
- 4-(2-fluoro-4-iodoanilino)-6-oxo-1,6-dihydro-3-pyridinecarboxamide; Mus musculus [Spicer 2007]
- 4-(2-fluoro-4-iodoanilino)-6-oxo-1-propyl-1,6-dihydro-3-pyridinecarboxamide; Mus musculus [Spicer 2007]
- 4-(2-fluoro-4-iodoanilino)-N,1-dimethyl-6-oxo-1,6-dihydro-3-pyridinecarboxamide; Mus musculus [Spicer 2007]
- 4-(2-fluoro-4-iodoanilino)-N,N,1-trimethyl-6-oxo-1,6-dihydro-3-pyridinecarboxamide; Mus musculus [Spicer 2007]
- 4-(2-fluoro-4-iodoanilino)-N-(2-hydroxyethoxy)-1-methyl-6-oxo-1,6-dihydro-3-pyridinecarboxamide; Mus musculus [Spicer 2007]
- 4-(2-fluoro-4-iodoanilino)-N-(2-hydroxyethyl)-1-methyl-6-oxo-1,6-dihydro-3-pyridinecarboxamide; Mus musculus [Spicer 2007]
- 4-(2-fluoro-4-iodoanilino)-N-(3-hydroxypropyl)-1-methyl-6-oxo-1,6-dihydro-3-pyridinecarboxamide; Mus musculus [Spicer 2007]
- 4-(2-fluoro-4-methylanilino)-1-methyl-6-oxo-1,6-dihydro-3-pyridinecarboxamide; Mus musculus [Spicer 2007]
- 4-(2-fluoro-4-methylsulfanylphenylamino)-1-methyl-6-oxo-1,6-dihydro-3 -pyridinecarboxamide; Mus musculus [Spicer 2007]
- 4-(3,4-dichlorophenylamino)-1-methyl-6-oxo-1,6-dihydro-3-pyridinecarboxamide; Mus musculus [Spicer 2007]
- 4-(4-bromo-2-fluoroanilino)-1-methyl-6-oxo-1,6-dihydro-3-pyridinecarboxamide; Mus musculus [Spicer 2007]
- 4-(4-bromo-2-fluoroanilino)-N-(2-hydroxyethoxy)-1-methyl-6-oxo-1,6-dihydro-3-pyridinecarboxamide; Mus musculus [Spicer 2007]
- 4-(4-bromo-2-fluorophenylamino)-1-methylpyridin-2(1H)-one (selective anthranilic acid type inhibitors, residues K97, I141, M143, F129, V127, I126, L118, F209, V211, and S212 of MEK1/2 are important for interaction with the inhibitor, noncompetitive to ATP, inhibition of ERK phosphorylation by MEK1/2 by the derivatives with IC50 values of 6.8-124 nM, low cytotoxic effects, overview); Homo sapiens [Wallace 2006]
- 4-(4-cyano-2-fluoroanilino)-1-methyl-6-oxo-1,6-dihydro-3-pyridinecarboxamide; Mus musculus [Spicer 2007]
- 4-(4-ethyl-2-fluoroanilino)-1-methyl-6-oxo-1,6-dihydro-3-pyridinecarboxamide; Mus musculus [Spicer 2007]
- 4-(4-ethynyl-2-fluoroanilino)-1-methyl-6-oxo-1,6-dihydro-3-pyridinecarboxamide; Mus musculus [Spicer 2007]
- 4-[2-fluoro-4-(1,1,2,2,3,3,4,4,4-nonafluorobutyl)anilino]-1-methyl-6-oxo-1,6 -dihydro-3-pyridinecarboxamide; Mus musculus [Spicer 2007]
- 4-[2-fluoro-4-(3-hydroxypropyl)anilino]-1-methyl-6-oxo-1,6-dihydro-3-pyridinecarboxamide; Mus musculus [Spicer 2007]
- 4-[3,4-difluoro-2-[(2-fluoro-4-iodophenyl)amino]phenyl]-3-hydroxy-4-oxobutanamide; Mus musculus [Spicer 2007]
- 4-amino-1-[3,4-difluoro-2-[(2-fluoro-4-iodophenyl)amino]phenyl]-2-hydroxybutan-1-one; Mus musculus [Spicer 2007]
- [5-(aminocarbonyl)-4-(2-fluoro-4-iodoanilino)-2-oxo-1(2H)-pyridinyl]acetic acid; Mus musculus [Spicer 2007]
- anthrax lethal toxin (i.e. LeTx, inactivates MKKs, LeTx treatment reduces the levels of phosphorylated extracellular signal-regulated kinase and p38 MAPK in vitro, short treatments with LeTx only modestly affects cell proliferation, sustained treatment markedly reduces cell numbers, LeTx also substantially inhibits the extracellular release of angioproliferative factors including vascular endothelial growth factor, interleukin-8, and basic fibroblast growth factor, overview); Homo sapiens [Ding 2008]
- AS-703026 (a MEK12 inhibitor, binds in the allosteric site of MEK1. For A-375 cells, AS-703026 has a growth IC50 of 4 nM); Homo sapiens [Chapman 2011]
- AS703026; Homo sapiens [Yari 2015]
- AZD8330; Homo sapiens [Yari 2015]
- AZD8330 (ARRY424704, renamed AZD8330); Homo sapiens [Chapman 2011]
- BAY 869766 (i.e. RDEA119); Homo sapiens [Chapman 2011]
- Berberine (suppresses MEK/ERK-dependent Egr-1 signaling pathway and inhibits vascular smooth muscle cell regrowth after mechanical injury in vitro); Rattus norvegicus [Liang 2006]
- capecitabine; Homo sapiens [Chapman 2011]
- CH-4987655/RO4987655 (a MEK1/2 inhibitor); Homo sapiens [Chapman 2011]
- CH4987655; Homo sapiens [Yari 2015]
- CH4987655 (or RO4987655, a non-ATP competitive inhibitor, highly selective for MEK1); Homo sapiens [Chapman 2011]
- CI-1040; Mus musculus, Homo sapiens [Spicer 2007, Yari 2015]
- Cocoa procyanidin B2 (procyanidin B2 suppresses TPA-induced phosphorylation of MEK, ERK, and p90RSK in JB6 P+ cells, suppresses JB6 P+ cell transformation by inhibiting mitogen-activated protein kinase kinase, molecular mechanism, overview); Mus musculus [Kang 2008]
- Cocoa procyanidins (suppresses JB6 P+ cell transformation by inhibiting mitogen-activated protein kinase kinase, molecular mechanisms of the chemopreventive potential of cocoa and its active ingredients, overview); Mus musculus [Kang 2008]
- E6201 (blocks proliferation of many of the cell lines typically used in testing MEK inhibitors, such as Colo205 and MiaPaca-2); Homo sapiens [Chapman 2011]
- EDTA; Trypanosoma brucei brucei [Jensen 2011]
- ethyl 4-(2-fluoro-4-iodoanilino)-1-methyl-6-oxo-1,6-dihydro-3-pyridinecarboxylate; Mus musculus [Spicer 2007]
- GDC0973; Homo sapiens [Yari 2015]
- GSK1120212; Homo sapiens [Chapman 2011]
- LL-Z1640-2 (a MEK1 inhibitor, which shows reasonable MEK inhibition but a very short half-life); Homo sapiens [Chapman 2011]
- MEK162; Homo sapiens [Yari 2015]
- MIIC (i.e. MEK inhibitor I, the MEK1/2 inhibitor causes NAD(H) reduction, heme oxidation, and decreased oxygen consumption; i.e. MEK inhibitor I, the MEK1/2 inhibitor causes NAD(H) reduction, heme oxidation, and decreased oxygen consumption); Homo sapiens [Ripple 2013]
- N-(3-{3-cyclopropyl-5-[(2-fluoro-4-iodophenyl)amino]-6,8-dimethyl-2,4,7-trioxo-3,4,6,7-tetrahydropyrido[4,3-d]pyrimidin-1(2H)-yl}phenyl)-3,4-difluoro-5-hydroxybenzamide; Homo sapiens [Yari 2015]
- N-(3-{3-cyclopropyl-5-[(2-fluoro-4-iodophenyl)amino]-6,8-dimethyl-2,4,7-trioxo-3,4,6,7-tetrahydropyrido[4,3-d]pyrimidin-1(2H)-yl}phenyl)benzamide; Homo sapiens [Yari 2015]
- N-(3-{3-cyclopropyl-5-[(4-cyclopropyl-2-fluorophenyl)amino]-6,8-dimethyl-2,4,7-trioxo-3,4,6,7-tetrahydropyrido[4,3-d]pyrimidin-1(2H)-yl}phenyl)-2-oxopropanamide; Homo sapiens [Yari 2015]
- N-(3-{5-[(2-fluoro-4-iodophenyl)amino]-6,8-dimethyl-2,4,7-trioxo-3-phenyl-3,4,6,7-tetrahydropyrido[4,3-d]pyrimidin-1(2H)-yl}phenyl)-2-oxopropanamide; Homo sapiens [Yari 2015]
- N-(3-{5-[(2-fluoro-4-iodophenyl)amino]-6,8-dimethyl-2,4,7-trioxo-3-phenyl-3,4,6,7-tetrahydropyrido[4,3-d]pyrimidin-1(2H)-yl}phenyl)benzamide; Homo sapiens [Yari 2015]
- N-{3-[3-(3-fluoro-4-hydroxyphenyl)-5-[(2-fluoro-4-iodophenyl)amino]-6,8-dimethyl-2,4,7-trioxo-3,4,6,7-tetrahydropyrido[4,3-d]pyrimidin-1(2H)-yl]phenyl}-2-oxopropanamide; Homo sapiens [Yari 2015]
- N-{3-[5-(cyclopropylmethyl)-3-(3-fluoro-4-hydroxyphenyl)-6,8-dimethyl-2,4,7-trioxo-3,4,6,7-tetrahydropyrido[4,3-d]pyrimidin-1(2H)-yl]phenyl}-3,4-difluoro-5-hydroxybenzamide; Homo sapiens [Yari 2015]
- N-{3-[5-(cyclopropylmethyl)-3-(4-hydroxy-3-iodophenyl)-6,8-dimethyl-2,4,7-trioxo-3,4,6,7-tetrahydropyrido[4,3-d]pyrimidin-1(2H)-yl]phenyl}-3,4-difluoro-5-hydroxybenzamide; Homo sapiens [Yari 2015]
- N-{3-[5-(cyclopropylmethyl)-3-(4-hydroxyphenyl)-6,8-dimethyl-2,4,7-trioxo-3,4,6,7-tetrahydropyrido[4,3-d]pyrimidin-1(2H)-yl]phenyl}-3,4-difluoro-5-hydroxybenzamide; Homo sapiens [Yari 2015]
- PD0325901; Homo sapiens [Yari 2015, Chapman 2011]
- PD098059 (MEK1 inhibitor); Mus musculus [Kang 2008]
- PD184352 (a MEK-specific inhibitor); Homo sapiens [Jo 2011]
- PD184352/CI-1040 (a allosteric, non-ATP competitive MEK inhibitor); Homo sapiens [Chapman 2011]
- PD198306 (an orally active MEK1/2 inhibitor, acting as an uncoupler; an orally active MEK1/2 inhibitor, acting as an uncoupler); Homo sapiens [Ripple 2013]
- PD318088; Mus musculus, Homo sapiens [Spicer 2007, Yari 2015]
- PD334581; Mus musculus [Spicer 2007]
- PD98059 (MAPKK inhibitor, inhibits IPO expression stimulated by staurosporine); Ipomoea batatas [Chen 2007]
- PD98059 (MEK inhibitor, effective dose of 0.05 mM); Rattus norvegicus [Maharjan 2010]
- PD98059 (MEK-specific inhibitor, enhances antileukemia activity of Mdm2 antagonists in AML cells and p53-mediated transcription-dependent apoptosis. MEK inhibition accumulates p53 into the nucleus in OCIAML-3 cells, but does not affect the nucleoplasmic localization of Mdm2. The inhibitor restricts p21-mediated antiapoptotic mechanisms by repressing p53-dependent induction of p21, which enables Nutlin-3a to induce sufficient apoptosis in G1-phase cells); Homo sapiens [Kojima 2007]
- PD98059 (inhibition of MEK1 with either PD98059 results in a substantial dose-dependent inhibition of SMAD3 promoter activity, reduced SMAD3 protein expression in A549 cells and airway smooth muscle cells after treatment with MEK1 inhibitors; substantial dose-dependent inhibition of SMAD3 promoter activity, 5.8fold reduction, MEK1 inhibition of SMAD3 promoter function is primarily mediated through an Sp1-dependent mechanism); Homo sapiens [Ross 2007]
- PD98059 (inhibitor specific for MEK/ERK activation, granulocyte/macrophage colony number is decreased by ca. 60%); Mus musculus [Hsu 2007]
- PD98059 (the MEK inhibitor completely blocks adenosine-stimulated corticosterone production); Rattus norvegicus [Chen 2008]
- PD98059 (the MEK1/2 inhibitor causes NAD(H) reduction, heme oxidation, and decreased oxygen consumption; the MEK1/2 inhibitor causes NAD(H) reduction, heme oxidation, and decreased oxygen consumption); Homo sapiens [Ripple 2013]
- pemetrexed; Homo sapiens [Chapman 2011]
- phencyclidine (a N-methyl-D-aspartate receptor antagonist, it is neurotoxic to developing brains and results in schizophrenia-like behaviors later in development, it elicites time-dependent inhibition of the MEK/ERK and PI-3K/Akt pathways, overview); Rattus norvegicus [Xia 2008]
- RDEA119; Homo sapiens [Chapman 2011]
- RDEA436; Homo sapiens [Chapman 2011]
- refametinib; Homo sapiens [Yari 2015]
- RO4987655; Homo sapiens [Yari 2015, Chapman 2011]
- RO5126766; Homo sapiens [Yari 2015]
- selumetinib; Homo sapiens [Yari 2015]
- selumetinib (i.e. AZD6244, potent and highly selective, non-ATP competitive inhibitor of MEK1/2, MEK1 phosphorylation of ERK2. The compound inhibits growth of cell lines); Homo sapiens [Chapman 2011]
- siRNA (MEK1/2-specific inhibitor, delays, but does not block the passage of synchronized HeLa cells into M phase); Homo sapiens [Feinstein 2007]
- siRNA (cells transiently transfected with two independent sets of siRNAs show significant down-regulation of MKK3 and phosphorylated MKK3); Homo sapiens [Demuth 2007]
- siRNA (knockdown of MEK, HSCs give rise to Mac-1+ myeloid cells less efficiently than control HSCs); Mus musculus [Hsu 2007]
- stress-induced target of rapamycin complex 1 activation can be blocked by RNAi against mitogen-activated protein kinase kinase 3 and 6; Homo sapiens [Cully 2010]
- TAK733; Homo sapiens [Yari 2015]
- temozolomide; Homo sapiens [Chapman 2011]
- tert-butyl [5-(aminocarbonyl)-4-(2-fluoro-4-iodoanilino)-2-oxo-1(2H)-pyridinyl]acetate; Mus musculus [Spicer 2007]
- trametinib; Homo sapiens [Yari 2015]
- trametinib (a mitogen-activated protein kinase kinase 1 (MEK1)/MEK2 inhibitor with activity against multiple myeloid cell lines at low nanomolar concentrations, preferential activity among RAS-mutated myeloid malignancies. During clinical oral treatment, most commonly reported treatment-related adverse events are diarrhea, rash, nausea, and increased alanine aminotransferase levels, repeated cycles of trametinib are well tolerated with manageable or reversible toxicities, overview; a mitogen-activated protein kinase kinase 1 (MEK1)/MEK2 inhibitor with activity against multiple myeloid cell lines at low nanomolar concentrations, preferential activity among RAS-mutated myeloid malignancies. During clinical oral treatment, most commonly reported treatment-related adverse events are diarrhea, rash, nausea, and increased alanine aminotransferase levels, repeated cycles of trametinib are well tolerated with manageable or reversible toxicities, overview); Homo sapiens [Borthakur 2016]
- U0126 (MEK inhibitor); Mus musculus, Mesocricetus auratus [Karim 2006, Tan 2004]
- U0126 (MEK inhibitor, effective dose at 0.1 mM); Rattus norvegicus [Maharjan 2010]
- U0126 (MEK1/2-specific inhibitor, delays, but does not block the passage of synchronized HeLa cells into M phase); Homo sapiens [Feinstein 2007]
- U0126 (a allosteric, non-ATP competitive MEK inhibitor); Homo sapiens [Chapman 2011]
- U0126 (a specific inhibitor for MEK1/2/ERK1/2); Sus scrofa [Wang 2016a]
- U0126 (inhibition of MEK1 with either UO126 results in a substantial dose-dependent inhibition of SMAD3 promoter activity, reduced SMAD3 protein expression in A549 cells and airway smooth muscle cells after treatment with MEK1 inhibitors; substantial dose-dependent inhibition of SMAD3 promoter activity, 2.3fold reduction, MEK1 inhibition of SMAD3 promoter function is primarily mediated through an Sp1-dependent mechanism); Homo sapiens [Ross 2007]
- U0126 (inhibitor specific for MEK/ERK activation, granulocyte/macrophage colony number is decreased by ca. 60%); Mus musculus [Hsu 2007]
- U0126 (specific MEK inhibitor); Rattus norvegicus [Liang 2006]
- U0126 (the MEK inhibitor completely blocks adenosine-stimulated corticosterone production); Rattus norvegicus [Chen 2008]
- U0126 (the MEK1/2 inhibitor causes NAD(H) reduction, heme oxidation, and decreased oxygen consumption; the MEK1/2 inhibitor causes NAD(H) reduction, heme oxidation, and decreased oxygen consumption); Homo sapiens [Ripple 2013]
- U0126 potent MEK-1/2 inhibitor, cellular size, DNA fragmentation, nuclear condensation, and the phosphorylated ERK-1 protein products of H9c2 cells treated with Porphyromonas gingivalis medium, are all significantly reduced after pre-administration of U0126; Rattus norvegicus [Lee 2006]
- XL-518/GDC-0973 (selective for MEK1 relative to MEK2); Homo sapiens [Chapman 2011]

IC50:
- 0.0000012 mM for 4-[3,4-difluoro-2-[(2-fluoro-4-iodophenyl)amino]phenyl]-3-hydroxy-4-oxobutanamide (cascade IC50); Mus musculus [Spicer 2007]
- 0.000004 mM for 4-(2-fluoro-4-iodoanilino)-1-methyl-6-oxo-1,6-dihydro-3-pyridinecarboxamide (colon26 cellular assay); Mus musculus [Spicer 2007]
- 0.000005 mM for 4-(2-fluoro-4-iodoanilino)-N-(2-hydroxyethoxy)-1-methyl-6-oxo-1,6-dihydro-3-pyridinecarboxamide (colon26 cellular assay); Mus musculus [Spicer 2007]
- 0.0000052 mM for CH4987655 (inhibition of MEK1, pH and temperature not specified in the publication); Homo sapiens [Chapman 2011]
- 0.0000068-0.000124 mM for 4-(4-bromo-2-fluorophenylamino)-1-methylpyridin-2(1H)-one (selective anthranilic acid type inhibitors, residues K97, I141, M143, F129, V127, I126, L118, F209, V211, and S212 of MEK1/2 are important for interaction with the inhibitor, noncompetitive to ATP, inhibition of ERK phosphorylation by MEK1/2 by the deriva); Homo sapiens [Wallace 2006]
- 0.000014 mM for selumetinib (inhibition of MEK1 phosphorylation of ERK2, pH and temperature not specified in the publication); Homo sapiens [Chapman 2011]
- 0.000016 mM for CI-1040 (clinical candidate, inhibition of the Raf-MEK-ERK cascade in an isolated enzyme assay); Mus musculus [Spicer 2007]
- 0.0000174 mM for 3,4-difluoro-2-[(2-fluoro-4-iodophenyl)amino]benzamide (cascade IC50); Mus musculus [Spicer 2007]
- 0.000018 mM for 4-(2-fluoro-4-iodoanilino)-N-(2-hydroxyethoxy)-1-methyl-6-oxo-1,6-dihydro-3-pyridinecarboxamide (cascade IC50); Mus musculus [Spicer 2007]
- 0.000018 mM for 4-(2-fluoro-4-iodoanilino)-N-(2-hydroxyethoxy)-1-methyl-6-oxo-1,6-dihydro-3-pyridinecarboxamide (inhibition of the Raf-MEK-ERK cascade in an isolated enzyme assay); Mus musculus [Spicer 2007]
- 0.000019 mM for BAY 869766 (inhibition of MEK1, pH and temperature not specified in the publication); Homo sapiens [Chapman 2011]
- 0.000021 mM for 4-(4-ethynyl-2-fluoroanilino)-1-methyl-6-oxo-1,6-dihydro-3-pyridinecarboxamide (colon26 cellular assay); Mus musculus [Spicer 2007]
- 0.000023 mM for 4-(2-fluoro-4-iodoanilino)-1-methyl-6-oxo-1,6-dihydro-3-pyridinecarboxamide (cascade IC50); Mus musculus [Spicer 2007]
- 0.000023 mM for 4-(2-fluoro-4-iodoanilino)-1-methyl-6-oxo-1,6-dihydro-3-pyridinecarboxamide (inhibition of the Raf-MEK-ERK cascade in an isolated enzyme assay); Mus musculus [Spicer 2007]
- 0.000046 mM for CI-1040 (clinical candidate, colon26 cellular assay); Mus musculus [Spicer 2007]
- 0.000046 mM for LL-Z1640-2 (inhibition of MEK1, pH and temperature not specified in the publication); Homo sapiens [Chapman 2011]
- 0.000047 mM for BAY 869766 (inhibition of MEK2, pH and temperature not specified in the publication); Homo sapiens [Chapman 2011]
- 0.000052 mM for AS-703026 (inhibition of MEK1, pH and temperature not specified in the publication); Homo sapiens [Chapman 2011]
- 0.000061 mM for 4-(2-fluoro-4-iodoanilino)-N-(3-hydroxypropyl)-1-methyl-6-oxo-1,6-dihydro-3-pyridinecarboxamide (cascade IC50); Mus musculus [Spicer 2007]
- 0.000061 mM for 4-(2-fluoro-4-iodoanilino)-N-(3-hydroxypropyl)-1-methyl-6-oxo-1,6-dihydro-3-pyridinecarboxamide (inhibition of the Raf-MEK-ERK cascade in an isolated enzyme assay); Mus musculus [Spicer 2007]
- 0.000063 mM for ethyl 4-(2-fluoro-4-iodoanilino)-1-methyl-6-oxo-1,6-dihydro-3-pyridinecarboxylate (colon26 cellular assay); Mus musculus [Spicer 2007]
- 0.0000842 mM for 4-amino-1-[3,4-difluoro-2-[(2-fluoro-4-iodophenyl)amino]phenyl]-2-hydroxybutan-1-one (cascade IC50); Mus musculus [Spicer 2007]
- 0.000091 mM for 1-allyl-4-(2-fluoro-4-iodoanilino)-6-oxo-1,6-dihydro-3-pyridinecarboxamide (inhibition of the Raf-MEK-ERK cascade in an isolated enzyme assay); Mus musculus [Spicer 2007]
- 0.000093 mM for 4-(4-bromo-2-fluoroanilino)-1-methyl-6-oxo-1,6-dihydro-3-pyridinecarboxamide (colon26 cellular assay); Mus musculus [Spicer 2007]
- 0.000095 mM for 4-(2-fluoro-4-iodoanilino)-N-(3-hydroxypropyl)-1-methyl-6-oxo-1,6-dihydro-3-pyridinecarboxamide (colon26 cellular assayy); Mus musculus [Spicer 2007]
- 0.0001 mM for 4-(2-fluoro-4-iodoanilino)-6-oxo-1,6-dihydro-3-pyridinecarboxamide (cascade IC50); Mus musculus [Spicer 2007]
- 0.0001 mM for 4-(2-fluoro-4-iodoanilino)-6-oxo-1,6-dihydro-3-pyridinecarboxamide (inhibition of the Raf-MEK-ERK cascade in an isolated enzyme assay); Mus musculus [Spicer 2007]
- 0.0001 mM for 4-(4-ethynyl-2-fluoroanilino)-1-methyl-6-oxo-1,6-dihydro-3-pyridinecarboxamide (cascade IC50); Mus musculus [Spicer 2007]
- 0.0001 mM for 4-(4-ethynyl-2-fluoroanilino)-1-methyl-6-oxo-1,6-dihydro-3-pyridinecarboxamide (inhibition of the Raf-MEK-ERK cascade in an isolated enzyme assay); Mus musculus [Spicer 2007]
- 0.00011 mM for 4-(4-ethyl-2-fluoroanilino)-1-methyl-6-oxo-1,6-dihydro-3-pyridinecarboxamide (colon26 cellular assay); Mus musculus [Spicer 2007]
- 0.00012 mM for 4-(4-bromo-2-fluoroanilino)-N-(2-hydroxyethoxy)-1-methyl-6-oxo-1,6-dihydro-3-pyridinecarboxamide (colon26 cellular assay); Mus musculus [Spicer 2007]
- 0.00015 mM for 4-(2-fluoro-4-methylsulfanylphenylamino)-1-methyl-6-oxo-1,6-dihydro-3 -pyridinecarboxamide (colon26 cellular assay); Mus musculus [Spicer 2007]
- 0.00018 mM for 4-(2-fluoro-4-iodoanilino)-N-(2-hydroxyethyl)-1-methyl-6-oxo-1,6-dihydro-3-pyridinecarboxamide (colon26 cellular assay); Mus musculus [Spicer 2007]
- 0.000195 mM for 4-(2-fluoro-4-iodoanilino)-N,1-dimethyl-6-oxo-1,6-dihydro-3-pyridinecarboxamide (cascade IC50); Mus musculus [Spicer 2007]
- 0.000195 mM for 4-(2-fluoro-4-iodoanilino)-N,1-dimethyl-6-oxo-1,6-dihydro-3-pyridinecarboxamide (inhibition of the Raf-MEK-ERK cascade in an isolated enzyme assay); Mus musculus [Spicer 2007]
- 0.000206 mM for 4-(2-fluoro-4-iodoanilino)-N-(2-hydroxyethyl)-1-methyl-6-oxo-1,6-dihydro-3-pyridinecarboxamide (inhibition of the Raf-MEK-ERK cascade in an isolated enzyme assay); Mus musculus [Spicer 2007]
- 0.00021 mM for 4-(2-fluoro-4-iodoanilino)-N-(2-hydroxyethyl)-1-methyl-6-oxo-1,6-dihydro-3-pyridinecarboxamide (cascade IC50); Mus musculus [Spicer 2007]
- 0.000356 mM for 4-(2-fluoro-4-methylsulfanylphenylamino)-1-methyl-6-oxo-1,6-dihydro-3 -pyridinecarboxamide (inhibition of the Raf-MEK-ERK cascade in an isolated enzyme assay); Mus musculus [Spicer 2007]
- 0.00036 mM for 4-(2-fluoro-4-methylsulfanylphenylamino)-1-methyl-6-oxo-1,6-dihydro-3 -pyridinecarboxamide (cascade IC50); Mus musculus [Spicer 2007]
- 0.000425 mM for 4-(2-fluoro-4-iodoanilino)-1-methyl-6-oxo-1,6-dihydro-3-pyridinecarboxylic acid (cascade IC50); Mus musculus [Spicer 2007]
- 0.000425 mM for 4-(2-fluoro-4-iodoanilino)-1-methyl-6-oxo-1,6-dihydro-3-pyridinecarboxylic acid (inhibition of the Raf-MEK-ERK cascade in an isolated enzyme assay); Mus musculus [Spicer 2007]
- 0.00043 mM for 4-(2-fluoro-4-iodoanilino)-6-oxo-1-propyl-1,6-dihydro-3-pyridinecarboxamide (colon26 cellular assay); Mus musculus [Spicer 2007]
- 0.000627 mM for 4-(2-fluoro-4-iodoanilino)-N,N,1-trimethyl-6-oxo-1,6-dihydro-3-pyridinecarboxamide (inhibition of the Raf-MEK-ERK cascade in an isolated enzyme assay); Mus musculus [Spicer 2007]
- 0.00063 mM for 4-(2-fluoro-4-iodoanilino)-6-oxo-1,6-dihydro-3-pyridinecarboxamide (colon26 cellular assay); Mus musculus [Spicer 2007]
- 0.000669 mM for ethyl 4-(2-fluoro-4-iodoanilino)-1-methyl-6-oxo-1,6-dihydro-3-pyridinecarboxylate (inhibition of the Raf-MEK-ERK cascade in an isolated enzyme assay); Mus musculus [Spicer 2007]
- 0.00067 mM for ethyl 4-(2-fluoro-4-iodoanilino)-1-methyl-6-oxo-1,6-dihydro-3-pyridinecarboxylate (cascade IC50); Mus musculus [Spicer 2007]
- 0.001 mM for 1-ethyl-4-(2-fluoro-4-iodoanilino)-6-oxo-1,6-dihydro-3-pyridinecarboxamide (cascade IC50); Mus musculus [Spicer 2007]
- 0.001 mM for 1-ethyl-4-(2-fluoro-4-iodoanilino)-6-oxo-1,6-dihydro-3-pyridinecarboxamide (inhibition of the Raf-MEK-ERK cascade in an isolated enzyme assay); Mus musculus [Spicer 2007]
- 0.00113 mM for 4-(2-fluoro-4-iodoanilino)-1-[2-(2-methoxyethoxy)ethyl]-6-oxo-1,6-dihydro-3-pyridinecarboxamide (cascade IC50); Mus musculus [Spicer 2007]
- 0.00113 mM for 4-(2-fluoro-4-iodoanilino)-1-[2-(2-methoxyethoxy)ethyl]-6-oxo-1,6-dihydro-3-pyridinecarboxamide (inhibition of the Raf-MEK-ERK cascade in an isolated enzyme assay); Mus musculus [Spicer 2007]
- 0.0019 mM for 4-(4-bromo-2-fluoroanilino)-1-methyl-6-oxo-1,6-dihydro-3-pyridinecarboxamide (cascade IC50); Mus musculus [Spicer 2007]
- 0.00191 mM for 4-(4-bromo-2-fluoroanilino)-1-methyl-6-oxo-1,6-dihydro-3-pyridinecarboxamide (inhibition of the Raf-MEK-ERK cascade in an isolated enzyme assay); Mus musculus [Spicer 2007]
- 0.00254 mM for 4-(2-fluoro-4-iodoanilino)-1-(2-hydroxyethyl)-6-oxo-1,6-dihydro-3-pyridinecarboxamide (inhibition of the Raf-MEK-ERK cascade in an isolated enzyme assay); Mus musculus [Spicer 2007]
- 0.00254 mM for 4-(2-fluoro-4-iodoanilino)-6-oxo-1-propyl-1,6-dihydro-3-pyridinecarboxamide (cascade IC50); Mus musculus [Spicer 2007]
- 0.00254 mM for 4-(2-fluoro-4-iodoanilino)-6-oxo-1-propyl-1,6-dihydro-3-pyridinecarboxamide (inhibition of the Raf-MEK-ERK cascade in an isolated enzyme assay); Mus musculus [Spicer 2007]
- 0.00262 mM for 4-(4-ethyl-2-fluoroanilino)-1-methyl-6-oxo-1,6-dihydro-3-pyridinecarboxamide (cascade IC50); Mus musculus [Spicer 2007]
- 0.00262 mM for 4-(4-ethyl-2-fluoroanilino)-1-methyl-6-oxo-1,6-dihydro-3-pyridinecarboxamide (inhibition of the Raf-MEK-ERK cascade in an isolated enzyme assay); Mus musculus [Spicer 2007]
- 0.00297 mM for 4-(2-fluoro-4-methylanilino)-1-methyl-6-oxo-1,6-dihydro-3-pyridinecarboxamide (cascade IC50); Mus musculus [Spicer 2007]
- 0.00297 mM for 4-(2-fluoro-4-methylanilino)-1-methyl-6-oxo-1,6-dihydro-3-pyridinecarboxamide (inhibition of the Raf-MEK-ERK cascade in an isolated enzyme assay); Mus musculus [Spicer 2007]
- 0.003 mM for 1-methyl-4-(2-naphthylamino)-6-oxo-1,6-dihydro-3-pyridinecarboxamide (cascade IC50); Mus musculus [Spicer 2007]
- 0.003 mM for 1-methyl-4-(2-naphthylamino)-6-oxo-1,6-dihydro-3-pyridinecarboxamide (inhibition of the Raf-MEK-ERK cascade in an isolated enzyme assay); Mus musculus [Spicer 2007]
- 0.003 mM for 4-(2-fluoro-4-iodoanilino)-1-(3-hydroxypropyl)-6-oxo-1,6-dihydro-3-pyridinecarboxamide (above, cascade IC50); Mus musculus [Spicer 2007]
- 0.003 mM for 4-(2-fluoro-4-iodoanilino)-1-(3-hydroxypropyl)-6-oxo-1,6-dihydro-3-pyridinecarboxamide (inhibition of the Raf-MEK-ERK cascade in an isolated enzyme assay); Mus musculus [Spicer 2007]
- 0.00363 mM for 4-(4-bromo-2-fluoroanilino)-N-(2-hydroxyethoxy)-1-methyl-6-oxo-1,6-dihydro-3-pyridinecarboxamide (cascade IC50); Mus musculus [Spicer 2007]
- 0.00363 mM for 4-(4-bromo-2-fluoroanilino)-N-(2-hydroxyethoxy)-1-methyl-6-oxo-1,6-dihydro-3-pyridinecarboxamide (inhibition of the Raf-MEK-ERK cascade in an isolated enzyme assay); Mus musculus [Spicer 2007]
- 0.0039 mM for 4-(3,4-dichlorophenylamino)-1-methyl-6-oxo-1,6-dihydro-3-pyridinecarboxamide (colon26 cellular assay); Mus musculus [Spicer 2007]
- 0.00489 mM for 1-(3-cyanopropyl)-4-(2-fluoro-4-iodoanilino)-6-oxo-1,6-dihydro-3-pyridinecarboxamide (inhibition of the Raf-MEK-ERK cascade in an isolated enzyme assay); Mus musculus [Spicer 2007]
- 0.0049 mM for 1-(3-cyanopropyl)-4-(2-fluoro-4-iodoanilino)-6-oxo-1,6-dihydro-3-pyridinecarboxamide (cascade IC50); Mus musculus [Spicer 2007]

References:
[Crews 1992b] Crews, C.M.; Erikson, R.L. Purification of a murine protein-tyrosine/threonine kinase that phosphorylates and activates the Erk-1 gene product: relationship to the fission yeast byr1 gene product (1992), Proc. Natl. Acad. Sci. USA, 89, 8205-8209.
[Liang 2006] Liang, K.W.; Ting, C.T.; Yin, S.C.; Chen, Y.T.; Lin, S.J.; Liao, J.K.; Hsu, S.L. Berberine suppresses MEK/ERK-dependent Egr-1 signaling pathway and inhibits vascular smooth muscle cell regrowth after in vitro mechanical injury (2006), Biochem. Pharmacol., 71, 806-817.
[Wallace 2006] Wallace, E.M.; Lyssikatos, J.; Blake, J.F.; Seo, J.; Yang, H.W.; Yeh, T.C.; Perrier, M.; Jarski, H.; Marsh, V.; Poch, G.; Livingston, M.G.; Otten, J.; Hingorani, G.; Woessner, R.; Lee, P.; Winkler, J.; Koch, K. Potent and selective mitogen-activated protein kinase kinase (MEK) 1,2 inhibitors. 4-(4-Bromo-2-fluorophenylamino)-1-methylpyridin-2(1H)-ones (2006), J. Med. Chem., 49, 441-444.
[Karim 2006] Karim, F.; Hu, H.J.; Adwanikar, H.; Kaplan, D.R.; Gereau, R.W.T. Impaired inflammatory pain and thermal hyperalgesia in mice expressing neuron-specific dominant negative mitogen activated protein kinase kinase (MEK) (2006), Mol. Pain, 2, 2.
[Tan 2004] Tan, X.; Tamori, Y.; Egami, H.; Ishikawa, S.; Kurizaki, T.; Takai, E.; Hirota, M.; Ogawa, M. Analysis of invasion-metastasis mechanism in pancreatic cancer: involvement of tight junction transmembrane protein occludin and MEK/ERK signal transduction pathway in cancer cell dissociation (2004), Oncol. Rep., 11, 993-998.
[Hsu 2007] Hsu, C.L.; Kikuchi, K.; Kondo, M. Activation of mitogen-activated protein kinase kinase (MEK)/extracellular signal regulated kinase (ERK) signaling pathway is involved in myeloid lineage commitment (2007), Blood, 110, 1420-1428.
[Kojima 2007] Kojima, K.; Konopleva, M.; Samudio, I.J.; Ruvolo, V.; Andreeff, M. Mitogen-activated protein kinase kinase inhibition enhances nuclear proapoptotic function of p53 in acute myelogenous leukemia cells (2007), Cancer Res., 67, 3210-3219.
[Ross 2007] Ross, K.R.; Corey, D.A.; Dunn, J.M.; Kelley, T.J. SMAD3 expression is regulated by mitogen-activated protein kinase kinase-1 in epithelial and smooth muscle cells (2007), Cell. Signal., 19, 923-931.
[Lee 2006] Lee, S.D.; Chang, S.H.; Kuo, W.H.; Ying, T.H.; Kuo, W.W.; Li, P.C.; Hsu, H.H.; Lu, M.C.; Ting, H.; Huang, C.Y. Role of mitogen-activated protein kinase kinase in Porphyromonas gingivalis-induced myocardial cell hypertrophy and apoptosis (2006), Eur. J. Oral Sci., 114, 154-159.
[Xia 2007] Xia, D.; Srinivas, H.; Ahn, Y.H.; Sethi, G.; Sheng, X.; Yung, W.K.; Xia, Q.; Chiao, P.J.; Kim, H.; Brown, P.H.; Wistuba, I.I.; Aggarwal, B.B.; Kurie, J.M. Mitogen-activated protein kinase kinase-4 promotes cell survival by decreasing PTEN expression through an NF kappa B-dependent pathway (2007), J. Biol. Chem., 282, 3507-3519.
[Spicer 2007] Spicer, J.A.; Rewcastle, G.W.; Kaufman, M.D.; Black, S.L.; Plummer, M.S.; Denny, W.A.; Quin, J.; Shahripour, A.B.; Barrett, S.D.; Whitehead, C.E.; Milbank, J.B.; Ohren, J.F.; Gowan, R.C.; Omer, C.; Camp, H.S.; Esmaeil, N.; Moore, K.; Sebolt-Leopold, J.S.; Pryzbranowski, S.; Merriman, R.L.; Ortwine, D.F.; Warmus, 4-anilino-5-carboxamido-2-pyridone derivatives as noncompetitive inhibitors of mitogen-activated protein kinase kinase (2007), J. Med. Chem., 50, 5090-5102.
[Feinstein 2007] Feinstein, T.N.; Linstedt, A.D. Mitogen-activated protein kinase kinase 1-dependent Golgi unlinking occurs in G2 phase and promotes the G2/M cell cycle transition (2007), Mol. Biol. Cell, 18, 594-604.
[Demuth 2007] Demuth, T.; Reavie, L.B.; Rennert, J.L.; Nakada, M.; Nakada, S.; Hoelzinger, D.B.; Beaudry, C.E.; Henrichs, A.N.; Anderson, E.M.; Berens, M.E. MAP-ing glioma invasion: mitogen-activated protein kinase kinase 3 and p38 drive glioma invasion and progression and predict patient survival (2007), Mol. Cancer Ther., 6, 1212-1222.
[Chen 2007] Chen, Y.C.; Lin, H.H.; Jeng, S.T. Calcium influxes and mitogen-activated protein kinase kinase activation mediate ethylene inducing ipomoelin gene expression in sweet potato (2007), Plant Cell Environ., 31, 62-72.
[Chen 2008] Chen, Y.C.; Huang, S.H.; Wang, S.M. Adenosine-stimulated adrenal steroidogenesis involves the adenosine A2A and A2B receptors and the Janus kinase 2-mitogen-activated protein kinase kinase-extracellular signal-regulated kinase signaling pathway (2008), Int. J. Biochem. Cell Biol., 40, 2815-2825.
[Kang 2008] Kang, N.J.; Lee, K.W.; Lee, D.E.; Rogozin, E.A.; Bode, A.M.; Lee, H.J.; Dong, Z. Cocoa procyanidins suppress transformation by inhibiting mitogen-activated protein kinase kinase (2008), J. Biol. Chem., 283, 20664-20673.
[Xia 2008] Xia, Y.; Wang, C.Z.; Liu, J.; Anastasio, N.C.; Johnson, K.M. Lithium protection of phencyclidine-induced neurotoxicity in developing brain: the role of phosphatidylinositol-3 kinase/Akt and mitogen-activated protein kinase kinase/extracellular signal-regulated kinase signaling pathways (2008), J. Pharmacol. Exp. Ther., 326, 838-848.
[Ding 2008] Ding, Y.; Boguslawski, E.A.; Berghuis, B.D.; Young, J.J.; Zhang, Z.; Hardy, K.; Furge, K.; Kort, E.; Frankel, A.E.; Hay, R.V.; Resau, J.H.; Duesbery, N.S. Mitogen-activated protein kinase kinase signaling promotes growth and vascularization of fibrosarcoma (2008), Mol. Cancer Ther., 7, 648-658.
[Grund 2008] Grund, E.M.; Kagan, D.; Tran, C.A.; Zeitvogel, A.; Starzinski-Powitz, A.; Nataraja, S.; Palmer, S.S. Tumor necrosis factor-alpha regulates inflammatory and mesenchymal responses via mitogen-activated protein kinase kinase, p38, and nuclear factor kappaB in human endometriotic epithelial cells (2008), Mol. Pharmacol., 73, 1394-1404.
[Maharjan 2010] Maharjan, S.; Serova, L.I.; Sabban, E.L. Membrane-initiated estradiol signaling increases tyrosine hydroxylase promoter activity with ERalpha in PC12 cells (2010), J. Neurochem., 112, 42-55.
[Cully 2010] Cully, M.; Genevet, A.; Warne, P.; Treins, C.; Liu, T.; Bastien, J.; Baum, B.; Tapon, N.; Leevers, S.J.; Downward, J. A role for p38 stress-activated protein kinase in regulation of cell growth via TORC1 (2010), Mol. Cell. Biol., 30, 481-495.
[Borthakur 2016] Borthakur, G.; Popplewell, L.; Boyiadzis, M.; Foran, J.; Platzbecker, U.; Vey, N.; Walter, R.B.; Olin, R.; Raza, A.; Giagounidis, A.; Al-Kali, A.; Jabbour, E.; Kadia, T.; Garcia-Manero, G.; Bauman, J.W.; Wu, Y.; Liu, Y.; Schramek, D.; Cox, D.S.; Wissel, P.; Kantarjian, H. Activity of the oral mitogen-activated protein kinase kinase inhibitor trametinib in RAS-mutant relapsed or refractory myeloid malignancies (2016), Cancer, 122, 1871-1879.
[Yari 2015] Yari, H.; Ganjalikhany, M.R.; Sadegh, H. In silico investigation of new binding pocket for mitogen activated kinase kinase (MEK): development of new promising inhibitors (2015), Comput. Biol. Chem., 59 Pt A, 185-198.
[Jensen 2011] Jensen, B.C.; Kifer, C.T.; Parsons, M. Trypanosoma brucei: two mitogen activated protein kinase kinases are dispensable for growth and virulence of the bloodstream form (2011), Exp. Parasitol., 128, 250-255.
[Chapman 2011] Chapman, M.S.; Miner, J.N. Novel mitogen-activated protein kinase kinase inhibitors (2011), Expert Opin. Investig. Drugs, 20, 209-220.
[Jo 2011] Jo, C.; Cho, S.J.; Jo, S.A. Mitogen-activated protein kinase kinase 1 (MEK1) stabilizes MyoD through direct phosphorylation at tyrosine 156 during myogenic differentiation (2011), J. Biol. Chem., 286, 18903-18913.
[Ripple 2013] Ripple, M.; Kim, N.; Springett, R. Acute mitochondrial inhibition by mitogen-activated protein kinase/extracellular signal-regulated kinase kinase (MEK) 1/2 inhibitors regulates proliferation (2013), J. Biol. Chem., 288, 2933-2940.
[Wang 2016a] Wang, J.; Chen, S.; Liao, Y.; Zhang, E.; Feng, S.; Yu, S.; Li, L.F.; He, W.R.; Li, Y.; Luo, Y.; Sun, Y.; Zhou, M.; Wang, X.; Munir, M.; Li, S.; Qiu, H.J. Mitogen-activated protein kinase kinase 2 (MEK2), a novel E2-interacting protein, promotes the growth of classical swine fever virus via attenuation of the JAK-STAT signaling pathway (2016), J. Virol., 90, 10271-10283.
[Chen 2012] Chen, T.; Zhu, H.; Ke, D.; Cai, K.; Wang, C.; Gou, H.; Hong, Z.; Zhang, Z. A MAP kinase kinase interacts with SymRK and regulates nodule organogenesis in Lotus japonicus (2012), Plant Cell, 24, 823-838.